GDP-mannose metabolism (MANGDPMET-PWY)

Organism: Pseudomonas aeruginosa PAO1
Source: PAMDB

Proteins:
PslB (pslB, PA2232); phosphomannomutase AlgC (algC, PA5322); phosphomannose isomerase/GDP-mannose WbpW (wbpW, PA5452); Mannose-1-phosphate guanylyltransferase (manC, PA3551)

Metabolites:
Hydrogen ion; GDP; ATP; ADP; Water; phosphate; GDP-α-D-mannose; α-D-mannose 6-phosphate; β-D-fructofuranose 6-phosphate; α-D-mannose 1-phosphate

Reactions of these enzymes among the pathway's metabolites:
1. α-D-mannose 1-phosphate <= α-D-mannose 6-phosphate; enzyme: phosphomannomutase AlgC (algC)